Reactions and enzymes of one metabolic pathway
-  (EC 2.1.1): S-adenosyl-L-methionine + [glycerolipid]-vaccenate = [glycerolipid]-(E)-11-methyl-12-octadec-12-enoate + S-adenosyl-L-homocysteine + H+
   note: natural substrates
   ids: MetaCyc RXN-16880
- no enzyme assigned: [glycerolipid]-(E)-11-methyl-12-octadec-12-enoate + dioxygen + oxidized electron carrier = [glycerolipid]-10,13-epoxy-11-methyl-octadecadienoate + H2O + reduced two electron carrier
   note: natural substrates, generic
   ids: MetaCyc RXN-16881
Gene names in square brackets are Swiss-Prot proteins with that EC number.

Pathway: 10,13-epoxy-11-methyl-octadecadienoate biosynthesis (MetaCyc pathway; reactions matched in BKMS-react)